Category: PROS
Organism: Homo sapiens
Source: CellChatDB, pathway

Members (4):
1. AXL, MERTK, PROS1, TYRO3